Target: HTR3B
Organism: Homo sapiens
Identifier: O95264
Protein name: 5-hydroxytryptamine receptor 3B

Regulation collected from pathway and interaction resources:
- Signalling regulators without a cited paper, each acts on HTR3B: DDC [CellChatDB, CellPhoneDB]

Intercellular roles and location: cell surface, extracellular, ion channel, plasma membrane, receptor, transmembrane, transporter